HMGB3P1 (Homo sapiens): relations recorded in Comparative Toxicogenomics Database

HMGB3P1 is affected by aldehyde [PMID 25014914]; benzo[a]pyrene [PMID 27901495]; butanal [PMID 26079696]; pentanal [PMID 26079696]; propanal [PMID 26079696]; silicon dioxide [PMID 25895662]; valproic acid [PMID 29154799].